ZNF485 (Homo sapiens): relations recorded in Comparative Toxicogenomics Database
Pathway Commons computed the links between genes from records about chemicals. Many just mean that two genes share a chemical or a treatment in the cited papers.

ZNF485 has its expression controlled by NOG [PMID 27188386].
ZNF485 is affected by (-)-epigallocatechin 3-gallate [PMID 22079256]; 17beta-estradiol [PMID 31614463, 36828454]; Aflatoxin B2 alpha [PMID 30157460]; aflatoxin B1 [PMID 22100608]; aristolochic acid A [PMID 33212167]; benzo[a]pyrene [PMID 27901495, 30157460]; benzo[e]pyrene [PMID 30157460]; bisphenol A [PMID 36828454]; copper(II) sulfate [PMID 19549813]; dioxygen [PMID 26516004]; dorsomorphin [PMID 27188386]; formaldehyde [PMID 20655997]; methapyrilene [PMID 30157460]; nickel sulfate [PMID 22714537]; potassium chromate [PMID 22079256]; silicon dioxide [PMID 25895662]; sodium arsenite [PMID 22714537]; sunitinib [PMID 31533062]; temozolomide [PMID 31758290]; urethane [PMID 28818685]; vorinostat [PMID 27188386]; zearalenone [PMID 36828454]; zoledronic acid [PMID 20977926].